MNXR119021: D-2-hydroxyglutarate dehydrogenase

Reaction: (R)-2-hydroxyglutarate (MNXM1094088) + Acceptor (MNXM8975) = 2-oxoglutarate (MNXM1368744) + a reduced two electron carrier (MNXM36)
Not balanced or not checked.
EC numbers: 1.1.99.39 (D-2-hydroxyglutarate dehydrogenase)

The same reaction in each source database:
- MetaCyc RXN-14932: (R)-2-hydroxyglutarate + an oxidized electron carrier => 2-oxoglutarate + a reduced two electron carrier
- ModelSEED rxn42903: (R)-2-Hydroxyglutarate + Acceptor = 2-Oxoglutarate + Donor-H2
